# Escherichia NleB to TNF-NFKB signaling pathway
KEGG network element N00928, Homo sapiens
Type: Pathogen

[Definition]
NleB -| GAPDH -> (RIPK1+TRAF2)

[Steps]
1) NleB (nleB) inhibits GAPDH.
2) GAPDH activates (RIPK1+TRAF2).

[Perturbants]
* K23657 (NleB)  nleB; T3SS secreted effector NleB

[Genes]
* GAPDH; glyceraldehyde-3-phosphate dehydrogenase (GeneID 2597)
* RIPK1; receptor interacting serine/threonine kinase 1 (GeneID 8737)
* TRAF2; TNF receptor associated factor 2 (GeneID 7186)

[Network maps]
* TNF signaling (nt06516)

[Pathways]
* Pathogenic Escherichia coli infection (hsa05130)

[Diseases]
* Enterohemorrhagic Escherichia coli (EHEC) infection (H00277)
* Enteropathogenic Escherichia coli (EPEC) infection (H00278)

[References]
* Gao X et al. NleB, a bacterial effector with glycosyltransferase activity, targets GAPDH function to inhibit NF-kappaB activation. Cell Host Microbe 13:87-99 (2013) PMID:23332158
